a 2-lyso-(N-acyl)ethanolamine plasmalogen (cpd45268) in ModelSEED biochemistry

formula C8H13NO7PR2, charge -1; SMILES */C=C/OC[C@@H](O)COP(=O)([O-])OCCNC(*)=O

Synonyms: a (1-alkenyl-glycero-3-phospho-(N-acyl)ethanolamine; a 1-Z-alkenyl-glycerophospho-(N-acyl)ethanolamine; a 2-lysoplasmenyl-(N-acyl)ethanolamine; an O-1-Z-alk-1-enyl-sn-glycero-3-phospho-(N-acyl)ethanolamine

MetaCyc 2-Lyso-N-Acyl-Plasmalogens

Formed in:
- H2O + an N-(acyl)ethanolamine plasmalogen <=> Fatty-Acids + a 2-lyso-(N-acyl)ethanolamine plasmalogen (rxn60468)
Consumed in:
- H2O + a 2-lyso-(N-acyl)ethanolamine plasmalogen <=> H+ + N-Acylethanolamines + 1-Alkenyl-phosphoglycerol (rxn57932)